2-acetamido-4-amino-2,4,6-trideoxy-alpha-D-galactosyl-diphospho-ditrans,octacis-undecaprenol biosynthesis (MetaCyc pathway; reactions matched in BKMS-react)

- UDP-N-acetylglucosamine 4,6-dehydratase (configuration-retaining) (EC 4.2.1.135): UDP-N-acetyl-alpha-D-glucosamine = UDP-2-acetamido-2,6-dideoxy-alpha-D-xylo-hex-4-ulose + H2O
   note: natural substrates
   ids: MetaCyc RXN-13252; BRENDA BR50327
- UDP-4-amino-4,6-dideoxy-N-acetyl-beta-L-altrosamine transaminase (EC 2.6.1.92): UDP-2-acetamido-4-amino-2,4,6-trideoxy-alpha-D-galactose + 2-oxoglutarate = UDP-2-acetamido-2,6-dideoxy-alpha-D-xylo-hex-4-ulose + L-glutamate
   note: natural substrates
   ids: MetaCyc RXN-15376
-  (EC 2.7.8): UDP-2-acetamido-4-amino-2,4,6-trideoxy-alpha-D-galactose + di-trans,octa-cis-undecaprenyl phosphate = 2-acetamido-4-amino-2,4,6-trideoxy-alpha-D-galactosyl-diphospho-ditrans,octacis-undecaprenol + UMP
   note: natural substrates
   ids: MetaCyc RXN-15377
Gene names in square brackets are Swiss-Prot proteins with that EC number.